Published model iRS605_fixed: Exchange and demand reactions
Organism: an organism that the file does not name
88 reactions.

Boundary reactions, cytosol, leaves the system: 5-Methyltetrahydrofolate; L-Alanine; AMP; L-Arginine; L-Asparagine; L-Aspartate; ATP; CTP; L-Cysteine; dATP; dCTP; dGTP; dTTP; FAD; L-Glutamine; L-Glutamate; Glycine; Glycogen C6H10O5; GTP; H2O; L-Histidine; L-Isoleucine; L-Leucine; lipopolysaccharide (Ecoli); L-Lysine; L-Methionine; Phosphatidylethanolamine (ecoli); Peptidoglycan subunit of E.coli; Phospatidylglycerol (Ecoli); L-Phenylalanine; L-Proline; phosphatidylserine (Ecoli); Putrescine; L-Serine; Spermidine; L-Threonine; L-Tryptophan; L-Tyrosine; UDPglucose; UTP; L-Valine.

Boundary reactions, extracellular space, leaves the system: ala-L-Thr-L; ala-L-asp-L; Ala-Gln; ala-L-glu-L; L-alanylglycine; Ala-His; Ala-Leu; Bile acid; butanesulfonate; Deoxyadenosine; ethanesulfonate; flavin mononucleotide; L-Fucose; D-Galactarate; D-Gluconate; L-Glutamate; gly-asn-L; gly-asp-L; Gly-Gln; gly-glu-L; Gly-Met; gly-pro-L; Isethionate; L-Malate; D-Methionine; met-L-ala-L; L-Ornithine; Puromycin; D-Ribose; N-Ribosylnicotinamide; Sulfoacetate; D-Xylose.

Boundary reactions, extracellular space, enters the system: L-Arginine; L-Aspartate; L-Cysteine; L-Histidine; L-Isoleucine; L-Leucine; L-Lysine; L-Methionine; L-Proline; L-Serine; L-Threonine; L-Tyrosine; L-Valine.

Boundary reactions, extracellular space, both ways: D-Glucose; L-Phenylalanine.